Relations of Homo sapiens ITPKB-IT1 in Comparative Toxicogenomics Database, through Pathway Commons

ITPKB-IT1 is affected by propofol [PMID 35238236].